Organism: Homo sapiens

Regulation collected from pathway and interaction resources:
1. SRC (Proto-oncogene tyrosine-protein kinase Src) activates [this gene product] [HPRD, KEGG, PhosphoPoint, Wang; PMID 12771149]
2. Signalling regulators without a cited paper, each activates [this gene product]: NCOA1 [KEGG]; RAP1A, RAP1B [Wang]

Intercellular roles and location: intracellular, intracellular intercellular related

Target: FARP2
Identifier: O94887
Protein name: FERM, ARHGEF and pleckstrin domain-containing protein 2